MNXR175464: uridine diphosphogalactose-ceramide galactosyltransferase

Reaction: UDP (MNXM1102128) + CPD-7188 (MNXM727105) = UDP-alpha-D-galactose (MNXM1104754) + CPD-1100 (MNXM727116)
Not balanced or not checked.
Compounds:
- UDP (MNXM1102128; chebi:58223), C9H11N2O12P2, charge -3, SMILES O=C1C=CN([C@@H]2O[C@H](COP(=O)([O-])OP(=O)([O-])[O-])[C@@H](O)[C@H]2O)C(=O)N1
- CPD-7188 (MNXM727105; seedM:cpd24743), C56H95N3O31*, charge -1, SMILES [*]C(=O)N[C@@H](CO[C@@H]1O[C@H](CO)[C@@H](O[C@@H]2O[C@H](CO)[C@H](O[C@@H]3O[C@H](CO)[C@H](O)[C@H](O[C@@H]4O[C@H](CO)[C@H](O)[C@H](O)[C@H]4O)[C@H]3NC(C)=O)[C@H](O[C@]3(C(=O)[O-])C[C@H](O)[C@@H](NC(C)=O)[C@H]([C@H](O)[C@H](O)CO)O3)[C@H]2O)[C@H](O)[C@H]1O)[C@H](O)/C=C/CCCCCCCCCCCCC
- UDP-alpha-D-galactose (MNXM1104754; chebi:66914), C15H22N2O17P2, charge -2, SMILES O=C1C=CN([C@@H]2O[C@H](COP(=O)([O-])OP(=O)([O-])O[C@H]3O[C@H](CO)[C@H](O)[C@H](O)[C@H]3O)[C@@H](O)[C@H]2O)C(=O)N1
- CPD-1100 (MNXM727116; seedM:cpd22875), C50H85N3O26*, charge -1, SMILES [*]C(=O)N[C@@H](CO[C@@H]1O[C@H](CO)[C@@H](O[C@@H]2O[C@H](CO)[C@H](O[C@@H]3O[C@H](CO)[C@H](O)[C@H](O)[C@H]3NC(C)=O)[C@H](O[C@]3(C(=O)[O-])C[C@H](O)[C@@H](NC(C)=O)[C@H]([C@H](O)[C@H](O)CO)O3)[C@H]2O)[C@H](O)[C@H]1O)[C@H](O)/C=C/CCCCCCCCCCCCC
EC numbers: 2.4.1.62 (ganglioside galactosyltransferase)

The same reaction in each source database:
- ModelSEED rxn19760 (uridine diphosphogalactose-ceramide galactosyltransferase; GANGLIOSIDE-GALACTOSYLTRANSFERASE-RXN.c; GM1-synthase; UDP galactose-LAC Tet-ceramide alpha-galactosyltransferase; UDP-galactose-GM2 galactosyltransferase; UDP-galactose-GM2 ganglioside galactosyltransferase; UDP-galactose-ceramide galactosyltransferase; UDP-galactose:N-acetyl-D-galactosaminyl-(N-acetylneuraminyl)-D-galactosyl-(1->4)-beta-D-glucosyl-N-acylsphingosine 3-beta-D-galactosyltransferase; UDP-galactose:N-acetyl-D-galactosaminyl-(N-acetylneuraminyl)-D-galactosyl-D-glucosyl-N-acylsphingosine beta-1,3-D-galactosyltransferase; UDP-galactose:N-acetylgalactosaminyl-(N-acetylneuraminyl) galactosyl-glucosyl-ceramide galactosyltransferase; ganglioside galactosyltransferase; uridine diphosphate D-galactose:glycolipid galactosyltransferase; uridine diphosphogalactose-GM2 galactosyltransferase): UDP-galactose + CPD-1100 = UDP + CPD-7188
- ModelSEED rxn42404: CPD-1100 + UDP-D-galactopyranose = UDP + CPD-7188
